Regulon: sgrR regulon
Organism: Escherichia coli str. K-12 substr. MG1655
Source: Abasy Atlas
Regulator gene: b0069, DNA-binding transcriptional dual regulator SgrR

Activated targets (4):
- alaC (b2379), glutamate-pyruvate aminotransferase: strong evidence
- setA (b0070), sugar / lactose efflux transporter SetA: strong evidence
- sgrT (b4662), SgrT, regulator of PtsG activity: strong evidence
- b4577, ncRNA: strong evidence

Repressed targets (5):
- thiQ (b0066), thiamin ABC transporter - ATP binding subunit: strong evidence
- thiP (b0067), thiamin ABC transporter - membrane subunit: strong evidence
- sgrR (b0069), SgrR DNA-binding transcriptional dual regulator: strong evidence
- sroA, SroA: strong evidence
- thiB (b0068), thiamine ABC transporter periplasmic binding protein: strong evidence
